alfacalcidol
Rattus norvegicus, Comparative Toxicogenomics Database, MeSH C008088

Alfacalcidol results in increased expression of mRNA:
- Cyp24a1 (PMID 8410379)

Alfacalcidol results in increased expression of protein:
- Cyp24a1 (PMID 8410379)

Alfacalcidol results in decreased expression of protein:
- Pth (PMID 11675047)

Interactions in context:
- alfacalcidol inhibits the reaction [Lipopolysaccharides results in increased expression of PTGS2 mRNA] (PMID 20069278)
- alfacalcidol promotes the reaction [Polyphenols inhibits the reaction [Lipopolysaccharides results in increased expression of PTGS2 mRNA]] (PMID 20069278)
- alfacalcidol promotes the reaction [Tea inhibits the reaction [Lipopolysaccharides results in increased expression of PTGS2 mRNA]] (PMID 20069278)
- Polyphenols promotes the reaction [alfacalcidol inhibits the reaction [Lipopolysaccharides results in increased expression of PTGS2 mRNA]] (PMID 20069278)
- Tea promotes the reaction [alfacalcidol inhibits the reaction [Lipopolysaccharides results in increased expression of PTGS2 mRNA]] (PMID 20069278)
- alfacalcidol inhibits the reaction [Lipopolysaccharides results in increased expression of TNF mRNA] (PMID 20069278)
- alfacalcidol promotes the reaction [Polyphenols inhibits the reaction [Lipopolysaccharides results in increased expression of TNF mRNA]] (PMID 20069278)
- alfacalcidol promotes the reaction [Tea inhibits the reaction [Lipopolysaccharides results in increased expression of TNF mRNA]] (PMID 20069278)
- Polyphenols promotes the reaction [alfacalcidol inhibits the reaction [Lipopolysaccharides results in increased expression of TNF mRNA]] (PMID 20069278)
- Tea promotes the reaction [alfacalcidol inhibits the reaction [Lipopolysaccharides results in increased expression of TNF mRNA]] (PMID 20069278)
